Caption: Nrf2 activation/inhibition in cancer cells. Various molecular mechanisms in cancer cells constitute activation of Nrf2, leading to gene expression associated with progression of tumors. The resultant effect is in the form of activation of metabolic reprogramming, enhanced cell proliferation, drug resistance, and adaptation to stress. Nrf2 antioxidant activation also induces an imbalance in the carbon metabolism in cancer. Keap-1; kelch-like ECH-associated proteins, Nrf2; nuclear factor erythroid 2-related factor 2, MAF; musculoaponeurotic fibrosarcoma protein.
Paper: The Therapeutic Potential of Kaemferol and Other Naturally Occurring Polyphenols Might Be Modulated by Nrf2-ARE Signaling Pathway: Current Status and Future Direction. Yaseen Hussain, et al. Molecules. 2022 Jul;27(13):4145. PMC9268049, F1
Pathway figure: Therapeutic Potential of Kaemferol and Other Naturally Occurring Polyphenols Might Be Modulated by Nrf2-ARE Signaling Pathway: Current Status and Future Direction
